Companion  cells, shoot apex
Arabidopsis thaliana, GreenCells

Tissue: shoot apex

Markers from single-cell data (lncRNA) (2):
- ATHA_LNC000622
- ATHA_LNC000155
